EC 4.2.1.155: methylthioacryloyl-CoA hydratase

Class: Lyases (EC 4.-.-.-) > Carbon-oxygen lyases (EC 4.2.-.-) > Hydro-lyases (EC 4.2.1.-)
Reaction catalysed:
- 3-(methylsulfanyl)acryloyl-CoA + 2 H2O = methanethiol + acetaldehyde + CO2 + CoA
Rhea reactions: 3-(methylsulfanyl)acryloyl-CoA + 2 H2O = methanethiol + acetaldehyde + CO2 + CoA (RHEA:45144)
Comments:
- The enzyme is involved in the degradation of 3-(dimethylsulfonio)propanoate, an osmolyte produced by marine phytoplankton.
- Isolated from the bacterium Ruegeria pomeroyi.

Swiss-Prot proteins (1 in 1 organisms):
- Ruegeria pomeroyi (strain ATCC 700808 / DSM 15171 / DSS-3) (Silicibacter pomeroyi): dmdD (Q5LLW6)
